pseudouridine kinase
Rhea reaction RHEA:22448

Enzyme classification: EC 2.7.1.83, pseudouridine kinase
Equation: pseudouridine + ATP = psi-UMP + ADP + H(+)
Left side:
- pseudouridine: CHEBI:17802; formula C9H12N2O6, charge 0; SMILES O=c1[nH]cc([C@@H]2O[C@H](CO)[C@@H](O)[C@H]2O)c(=O)[nH]1
- ATP [ATP(4−)]: CHEBI:30616; formula C10H12N5O13P3, charge -4; SMILES Nc1ncnc2c1ncn2[C@@H]1O[C@H](COP(=O)([O-])OP(=O)([O-])OP(=O)([O-])[O-])[C@@H](O)[C@H]1O
Right side:
- psi-UMP [pseudouridine 5'-phosphate(2−)]: CHEBI:58380; formula C9H11N2O9P, charge -2; SMILES O=c1[nH]cc([C@@H]2O[C@H](COP(=O)([O-])[O-])[C@@H](O)[C@H]2O)c(=O)[nH]1
- ADP [ADP(3−)]: CHEBI:456216; formula C10H12N5O10P2, charge -3; SMILES Nc1ncnc2c1ncn2[C@@H]1O[C@H](COP(=O)([O-])OP(=O)([O-])[O-])[C@@H](O)[C@H]1O
- H(+) [hydron]: CHEBI:15378; formula H, charge 1; SMILES [H+]
Reaction SMILES (left to right): O=C1NC=C([C@@H]2O[C@H](CO)[C@@H](O)[C@H]2O)C(=O)N1.NC1=NC=NC2=C1N=CN2[C@@H]1O[C@H](COP(=O)([O-])OP(=O)([O-])OP(=O)([O-])[O-])[C@@H](O)[C@H]1O>>O=C1NC=C([C@@H]2O[C@H](COP(=O)([O-])[O-])[C@@H](O)[C@H]2O)C(=O)N1.NC1=NC=NC2=C1N=CN2[C@@H]1O[C@H](COP(=O)([O-])OP(=O)([O-])[O-])[C@@H](O)[C@H]1O.[H+]
Status: approved, chemically balanced.
Gene Ontology function: GO:0050225 pseudouridine kinase activity
Cross-references: EcoCyc PSEUDOURIDINE-KINASE-RXN; MetaCyc PSEUDOURIDINE-KINASE-RXN; KEGG R03315

Enzymes curated in Swiss-Prot (3 proteins, 3 organisms):
- Arabidopsis thaliana (Mouse-ear cress): PUKI, Pseudouridine kinase (Q94AT3; physiological direction left-to-right; experimental; PMID:31907295, PMID:33290549)
- Escherichia coli (strain K12): psuK, Pseudouridine kinase (P30235; experimental; PMID:18591240)
- Schizosaccharomyces pombe (strain 972 / ATCC 24843) (Fission yeast): SPBC1861.05, Pseudouridine-metabolizing bifunctional protein C1861.05 (Q9USY1; by similarity)

Literature: PMID:14165924, PMID:4569284, PMID:5942965, PMID:18591240
